L-histidine biosynthesis in Leptospira interrogans serogroup Icterohaemorrhagiae serovar Lai (strain 56601)

Class: Amino-acid biosynthesis

Sub-pathway: L-histidine from 5-phospho-alpha-D-ribose 1-diphosphate
Step 1 of 9: ATP phosphoribosyltransferase, gene hisG (LA_1262), UniProt Q8F6P1, EC 2.4.2.17
  1-(5-phospho-beta-D-ribosyl)-ATP + diphosphate = 5-phospho-alpha-D-ribose 1-diphosphate + ATP [RHEA:18473]
  Location: Cytoplasm
  Evidence for the pathway: by sequence model
Step 1 of 9: ATP phosphoribosyltransferase regulatory subunit, gene hisZ (LA_1111), UniProt Q8F737
  Location: Cytoplasm
  Function: Required for the first step of histidine biosynthesis. May allow the feedback regulation of ATP phosphoribosyltransferase activity by histidine (By similarity).
Step 2 of 9: Phosphoribosyl-ATP pyrophosphatase, gene hisE (LB_079), UniProt Q8EXX8, EC 3.6.1.31
  1-(5-phospho-beta-D-ribosyl)-ATP + H2O = 1-(5-phospho-beta-D-ribosyl)-5'-AMP + diphosphate + H(+) [RHEA:22828]
  Location: Cytoplasm
  Evidence for the pathway: by sequence model
Step 3 of 9: Phosphoribosyl-AMP cyclohydrolase, gene hisI (LA_0551), UniProt Q8F8K4, EC 3.5.4.19
  1-(5-phospho-beta-D-ribosyl)-5'-AMP + H2O = 1-(5-phospho-beta-D-ribosyl)-5-[(5-phospho-beta-D-ribosylamino)methylideneamino]imidazole-4-carboxamide [RHEA:20049]
  Location: Cytoplasm
Step 4 of 9: 1-(5-phosphoribosyl)-5-[(5-phosphoribosylamino)methylideneamino] imidazole-4-carboxamide isomerase, gene hisA (LA_0126), UniProt Q8F9R5, EC 5.3.1.16
  1-(5-phospho-beta-D-ribosyl)-5-[(5-phospho-beta-D-ribosylamino)methylideneamino]imidazole-4-carboxamide = 5-[(5-phospho-1-deoxy-D-ribulos-1-ylimino)methylamino]-1-(5-phospho-beta-D-ribosyl)imidazole-4-carboxamide [RHEA:15469]
  Location: Cytoplasm
  Evidence for the pathway: by sequence model
Step 5 of 9: Imidazole glycerol phosphate synthase subunit HisF, gene hisF (LA_2506), UniProt P59119, EC 4.3.2.10
  5-[(5-phospho-1-deoxy-D-ribulos-1-ylimino)methylamino]-1-(5-phospho-beta-D-ribosyl)imidazole-4-carboxamide + L-glutamine = D-erythro-1-(imidazol-4-yl)glycerol 3-phosphate + 5-amino-1-(5-phospho-beta-D-ribosyl)imidazole-4-carboxamide + L-glutamate + H(+) [RHEA:24793]
  Location: Cytoplasm
Step 5 of 9: Imidazole glycerol phosphate synthase subunit HisH, gene hisH (LA_0125), UniProt P59118, EC 4.3.2.10, 3.5.1.2
  5-[(5-phospho-1-deoxy-D-ribulos-1-ylimino)methylamino]-1-(5-phospho-beta-D-ribosyl)imidazole-4-carboxamide + L-glutamine = D-erythro-1-(imidazol-4-yl)glycerol 3-phosphate + 5-amino-1-(5-phospho-beta-D-ribosyl)imidazole-4-carboxamide + L-glutamate + H(+) [RHEA:24793]
  L-glutamine + H2O = L-glutamate + NH4(+) [RHEA:15889]
  Location: Cytoplasm
Step 6 of 9: Imidazoleglycerol-phosphate dehydratase, gene hisB (LA_0124), UniProt Q8F9R6, EC 4.2.1.19
  D-erythro-1-(imidazol-4-yl)glycerol 3-phosphate = 3-(imidazol-4-yl)-2-oxopropyl phosphate + H2O [RHEA:11040]
  Location: Cytoplasm
  Evidence for the pathway: by sequence model
Step 7 of 9: Histidinol-phosphate aminotransferase, gene hisC (LA_1182), UniProt Q8F6W9, EC 2.6.1.9
  L-histidinol phosphate + 2-oxoglutarate = 3-(imidazol-4-yl)-2-oxopropyl phosphate + L-glutamate [RHEA:23744]
  Cofactors: pyridoxal 5'-phosphate
  Evidence for the pathway: by sequence model
Step 9 of 9: Histidinol dehydrogenase, gene hisD (LA_2515), UniProt Q8F393, EC 1.1.1.23
  L-histidinol + 2 NAD(+) + H2O = L-histidine + 2 NADH + 3 H(+) [RHEA:20641]
  Cofactors: Zn(2+)
  Function: Catalyzes the sequential NAD-dependent oxidations of L-histidinol to L-histidinaldehyde and then to L-histidine.
  Evidence for the pathway: by sequence model
